The 4 TMS TMEM179 (TMEM179) Family (TC 9.B.201)
===============================================

Transporter Classification Database family. Class 9: Incompletely Characterized Transport Systems; subclass 9.B: Putative transport proteins. 4 transport systems.

9.B.201.1.1  TMEM179 of 233 aas and 4 TMSs
Example: TMEM179 of Homo sapiens
Protein: TMEM179 (Q6ZVK1) - Transmembrane protein 179 - Homo sapiens (Human) - 4 TMS - Membrane / Multi-pass membrane protein

9.B.201.1.2  TMEM179B
Example: TMEM179 of Homo sapiens
Protein: TMEM179B (Q7Z7N9) - Transmembrane protein 179B - Homo sapiens (Human) - 4 TMS - Membrane / Multi-pass membrane protein

9.B.201.1.3  Uncharacterized protein of 318 aas and 4 TMSs.
Example: UP of Trichinella spiralis (Trichina worm)
Protein: E5S213 - SMEK protein - Trichinella spiralis (Trichina worm) - 4 TMS

9.B.201.1.4  Uncharacterized protein of 215 aas and 4 TMSs
Example: UP of Lottia gigantea (Giant owl limpet)
Protein: V4BB02 - Uncharacterized protein - Lottia gigantea (Giant owl limpet) - 4 TMS